CDK9: innate immunity interactions
Curated in InnateDB. Organism: Homo sapiens.

BRD4 interacts with CDK9 (physical association). affinity chromatography technology, PMID 18039861; affinity chromatography technology, PMID 16109376; affinity chromatography technology, PMID 17643375; affinity chromatography technology, PMID 16980611; affinity chromatography technology, PMID 19766566; affinity chromatography technology, PMID 17690245; affinity chromatography technology, PMID 16109377; coimmunoprecipitation, epithelial cell of lung, lung adenocarcinoma cell line, PMID 23596302; affinity chromatography technology, PMID 24367103
CDK9 interacts with CCNT1 (physical association). pull down, PMID 18483487; affinity chromatography technology, PMID 17643375; affinity chromatography technology, PMID 19818711; affinity chromatography technology, PMID 16980611; affinity chromatography technology, PMID 12832472; affinity chromatography technology, PMID 9499409; affinity chromatography technology, PMID 10958691; affinity chromatography technology, PMID 17700062; affinity chromatography technology, PMID 20153263; affinity chromatography technology, PMID 15546612; affinity chromatography technology, PMID 14580347; coimmunoprecipitation, PMID 9491887; anti tag coimmunoprecipitation, epithelial cell, embryonic kidney cell line, PMID 22988298; anti tag coimmunoprecipitation, epithelial cell, embryonic kidney cell line, PMID 22012619; affinity chromatography technology, PMID 15528190; affinity chromatography technology, PMID 20305087; affinity chromatography technology, PMID 22483617; affinity chromatography technology, PMID 15713661; affinity chromatography technology, PMID 11713532; affinity chromatography technology, PMID 12894230; affinity chromatography technology, PMID 21729782; affinity chromatography technology, PMID 14627702; affinity chromatography technology, PMID 16109377; affinity chromatography technology, PMID 9872325; affinity chromatography technology, PMID 15713662; affinity chromatography technology, PMID 11282025; affinity chromatography technology, PMID 9491887; affinity chromatography technology, PMID 18483487; affinity chromatography technology, PMID 23602568; affinity chromatography technology, PMID 23455922; affinity chromatography technology, PMID 24367103
CDK9 interacts with EPSTI1 (physical association; EPSTI1 dna). chromatin immunoprecipitation assay, epithelial cell, embryonic kidney cell line, PMID 24623795
CDK9 interacts with IRF7 (physical association). chromatin immunoprecipitation assay, epithelial cell, lung adenocarcinoma cell line, PMID 25520509
CDK9 interacts with PARP12 (physical association; PARP12 dna). chromatin immunoprecipitation assay, epithelial cell, embryonic kidney cell line, PMID 24623795
CDK9 interacts with Stat3 (physical association). pull down, epithelial cell, embryonic kidney cell line, PMID 24013128
CDKN1A interacts with CDK9 (physical association; CDKN1A dna). chromatin immunoprecipitation assay, epithelial cell of lung, lung adenocarcinoma cell line, PMID 23596302
ELAVL1 interacts with CDK9 (physical association; CDK9 rna). anti bait coimmunoprecipitation, epithelial cell, cervical cancer cell line, PMID 19322201
IFIT1 interacts with CDK9 (physical association; IFIT1 dna). chromatin immunoprecipitation assay, epithelial cell of lung, lung adenocarcinoma cell line, PMID 23596302
IFIT2 interacts with CDK9 (physical association; IFIT2 dna). chromatin immunoprecipitation assay, epithelial cell of lung, lung adenocarcinoma cell line, PMID 23596302
NFKB1 physically interacts with CDK9 (physical interaction). gst pull down, PMID 12173051; anti tag coimmunoprecipitation, epithelial cell, glioblastoma cell line, PMID 12173051
RSAD2 interacts with CDK9 (physical association; RSAD2 dna). chromatin immunoprecipitation assay, epithelial cell of lung, lung adenocarcinoma cell line, PMID 23596302